Lysosome organization enabled by rpgra Drer
Organism: Danio rerio
Type: Gene Ontology causal activity model
Gene products: rpgra

Activities:
1. activity of rpgra [mutant phenotype: PMID 41288322]
   is causally upstream of or within retina homeostasis [mutant phenotype: PMID 41288322]
2. activity of rpgra [mutant phenotype: PMID 41288322]
   is causally upstream of or within regulation of lipid metabolic process [mutant phenotype: PMID 41288322]
3. activity of rpgra [mutant phenotype: PMID 41288322]
   is causally upstream of or within lysosome organization [mutant phenotype: PMID 41288322]